# AAMP
Organism: Homo sapiens
Identifier: Q13685
Protein name: Angio-associated migratory cell protein

Regulation collected from pathway and interaction resources:
- FOXP3 (Forkhead box protein P3) regulates transcription of AAMP [HTRIdb; PMID 20554955]
- Binding partners, no direction known: AEN [HINT, InnateDB, IntAct; PMID 33961781, 25416956, 32296183]; GABARAPL2 [HINT, Lit-BM-17; PMID 20562859, 21900206]; NELFCD [HPRD, SPIKE; PMID 16169070]

Intercellular roles and location: intracellular, plasma membrane